MNXR129495: acylcarnitine hydrolase

Reaction: (R)-carnitine (MNXM1105737) + H(+) (MNXM1) + dodecanoate (MNXM402) = O-dodecanoyl-R-carnitine (MNXM731397) + H2O (WATER)
Mass and charge balanced.
EC numbers: 3.1.1.28 (acylcarnitine hydrolase)

The same reaction in each source database:
- SABIO-RK 10179: H2O + L-Lauroylcarnitine = L-Carnitine + Dodecanoate
